Regulon: L19_leader regulon
Species: Staphylococcus capitis SK14
Database: RegPrecise 3
Biological process: Ribosome biogenesis
Regulator family: RF00556
Regulog: L19_leader - Staphylococcaceae
Regulator type: RNA regulatory element
Size: 1 genes in 1 operons
Method: comparative genomics reconstruction; positions are relative to the first gene's start codon

Regulated operons:
- rplS. Element: CACTATGATCCGCTG... at -63 (score 39.3). Genes: rplS (STACA0001_0581): LSU ribosomal protein L19p.
